Left side:
- AMP [adenosine 5'-monophosphate(2−)]: CHEBI:456215; formula C10H12N5O7P, charge -2; SMILES Nc1ncnc2c1ncn2[C@@H]1O[C@H](COP(=O)([O-])[O-])[C@@H](O)[C@H]1O
- ATP [ATP(4−)]: CHEBI:30616; formula C10H12N5O13P3, charge -4; SMILES Nc1ncnc2c1ncn2[C@@H]1O[C@H](COP(=O)([O-])OP(=O)([O-])OP(=O)([O-])[O-])[C@@H](O)[C@H]1O
Right side:
- adenosine 3'-diphosphate,5'-phosphate [adenosine 3'-diphosphate,5'-phosphate(5−)]: CHEBI:145541; formula C10H11N5O13P3, charge -5; SMILES Nc1ncnc2c1ncn2[C@@H]1O[C@H](COP(=O)([O-])[O-])[C@@H](OP(=O)([O-])OP(=O)([O-])[O-])[C@H]1O
- AMP [adenosine 5'-monophosphate(2−)]: CHEBI:456215; formula C10H12N5O7P, charge -2; SMILES Nc1ncnc2c1ncn2[C@@H]1O[C@H](COP(=O)([O-])[O-])[C@@H](O)[C@H]1O
- H(+) [hydron]: CHEBI:15378; formula H, charge 1; SMILES [H+]
Reaction SMILES (left to right): NC1=NC=NC2=C1N=CN2[C@@H]1O[C@H](COP(=O)([O-])[O-])[C@@H](O)[C@H]1O.NC1=NC=NC2=C1N=CN2[C@@H]1O[C@H](COP(=O)([O-])OP(=O)([O-])OP(=O)([O-])[O-])[C@@H](O)[C@H]1O>>NC1=NC=NC2=C1N=CN2[C@@H]1O[C@H](COP(=O)([O-])[O-])[C@@H](OP(=O)([O-])OP(=O)([O-])[O-])[C@H]1O.NC1=NC=NC2=C1N=CN2[C@@H]1O[C@H](COP(=O)([O-])[O-])[C@@H](O)[C@H]1O.[H+]
Status: approved, chemically balanced.

Enzymes curated in Swiss-Prot (1 proteins, 1 organisms):
- Pseudomonas aeruginosa (strain UCBPP-PA14): tas1, (p)ppApp synthetase toxin Tas1 (A0A0H2ZJS4; experimental; PMID:31695193)

Literature: PMID:31695193

These participants make up RHEA:62336: AMP + ATP = adenosine 3'-diphosphate,5'-phosphate + AMP + H(+)
